Pathway figure: Hsa_circ_0000479/Hsa-miR-149-5p/RIG-I, IL-6 Axis: A Potential Novel Pathway to Regulate Immune Response against COVID-19
Paper: Hsa_circ_0000479/Hsa-miR-149-5p/RIG-I, IL-6 Axis: A Potential Novel Pathway to Regulate Immune Response against COVID-19. Zahra Firoozi, et al. Can J Infect Dis Med Microbiol. 2022;2022:2762582. PMC9448594, F4
Automatic matches of the figure's words to Homo sapiens gene names (unchecked): IL6, PLAAT4, RIGI, ROBO3, SOAT1, STAT1, STAT2, STAT3, STAT4, STAT6, STAT5A, STAT5B

Caption: A schematic representation of a workflow for bioinformatics analysis.
